Organism: Homo sapiens
Modification: phosphorylation

Substrates and sites (the sources may list a subunit or partner of the modifying enzyme):
BIRC5: Ser20 [PhosphoSite]
H3C3: Ser11 [PhosphoSite, SIGNOR; PMID 12588998, 14583461]
INCENP: Thr892 [PhosphoSite]; Ser893 [PhosphoSite]; Ser894 [PhosphoSite]
NFKBIA: Ser32 [PhosphoSite, REACH, RLIMS-P, SIGNOR, Sparser; PMID 29050234, 34030642]; Ser63 [PhosphoSite]; Ser262 [PhosphoSite]
TACC1: Ser228 [PhosphoSite, RLIMS-P, SIGNOR, dbPTM; PMID 21531210]

Enzyme: AURKC
Protein name: Aurora kinase C